Organism: Homo sapiens

Regulation collected from pathway and interaction resources:
FYN (Tyrosine-protein kinase Fyn) acts on [this gene product] [HPRD, HPRD-phos, PhosphoPoint, PhosphoSite, SIGNOR, iPTMnet, phosphoELM; PMID 11594778, 11423543]
SRC (Proto-oncogene tyrosine-protein kinase Src) acts on [this gene product] [HPRD, PhosphoPoint; PMID 3917576, 7527558]
LYN (Tyrosine-protein kinase Lyn) acts on [this gene product] [HPRD, InnateDB, PhosphoNetworks, PhosphoPoint, PhosphoSite, SIGNOR, iPTMnet, phosphoELM; PMID 11594778]
Signalling regulators without a cited paper, each acts on [this gene product]: PRKACA [PhosphoPoint]
AR (Androgen receptor) regulates transcription of [this gene product] [HTRIdb; PMID 20610535]
Phosphorylation at Tyr117 by LYN [KEA, PhosphoNetworks, PhosphoSite, phosphoELM; PMID 11594778]
Phosphorylation at Tyr180 by FYN [HPRD, KEA, PhosphoSite, SIGNOR, phosphoELM; PMID 11594778]; LYN [HPRD, KEA, PhosphoSite, SIGNOR, phosphoELM; PMID 11594778]
Binding partners, no direction known: ACBD6 [HINT, HuRI, IntAct; PMID 26621918, 33961781, 32296183]; CAPN2 [HPRD, SPIKE; PMID 16530191]; HPCA [HINT, HPRD; PMID 33961781, 36181773, 8360179]; TP53 [HPRD, SPIKE; PMID 16530191]

Intercellular roles and location: intracellular

Target: NMT1
Identifier: P30419
Protein name: Glycylpeptide N-tetradecanoyltransferase 1